Possible Homo sapiens genes, matched automatically to the figure's text: SELP, GPX1, GPX4

Caption: Major functions of selenoproteins associated with AD ferroptosis mechanisms. (1). SelP can promote the transport of selenium from cerebral blood vessels to brain parenchymal tissues. Its deficiency leads to a lack of selenium and various selenoproteins in brain parenchymal tissues. SelP also has the ability to inhibit the aggregation of Aβ and Tau proteins, thereby inhibiting ferroptosis. (2). SelK can promote the release of Ca2+ from the endoplasmic reticulum and further induce the influx of extracellular Ca2+, enhancing the migration and phagocytic abilities of microglia. (3). SelR has the function of preventing the oxidation of the amino acid residue Met35 in MSRA by ROS. (4). SelW primarily acts on the mTORC2/Akt signaling pathway, promoting autophagy in neurons. (5). SelS can reduce the release of L-6 from astrocytes, degrade Aβ in neurons, inhibit Tau protein phosphorylation caused by endoplasmic reticulum stress, and decrease the release of IL-6 and TNF-α in microglia. (6). SelM has the function of regulating calcium homeostasis in neurons. (7). GPX4 and GPX1 can inhibit the production of H2O2 and organic peroxides in neurons, astrocytes, and microglia. (8). TRXR1 can inhibit the production of H2O2 and organic peroxides in neurons. SelP, selenoprotein P; SelK,selenoprotein K; SelR,selenoprotein R; SelW, selenoprotein W; SelS, selenoprotein S; SelM, selenoprotein M; GPX1, glutathione peroxidase 1; MSRA, methionine sulfoxide reductase A; mTORC2, mammalian target of rapamycin complex 2; Akt, protein kinase B
Paper: Insights into targeted ferroptosis in mechanisms, biology, and role of Alzheimer's disease: an update. Bingyuan Zhou, et al. Front Aging Neurosci. 2025;17(NA). PMC12319056, F8
Pathway figure: Major functions of selenoproteins associated with AD ferroptosis mechanisms
